phosphatidylethanolamine dioctadecanoyl (cpd15533) in ModelSEED biochemistry

formula C41H82NO8P, charge 0, mass 747.0

BiGG pe180

Formed in:
- ATP + ocdca + 2-Acyl-sn-glycero-3-phosphoethanolamine (n-C18:0) <=> PPi + AMP + phosphatidylethanolamine dioctadecanoyl (rxn07951, EC 2.3.1.40)
- H2O [inside] + ATP [inside] + phosphatidylethanolamine dioctadecanoyl [inside] => ADP [inside] + Phosphate [inside] + H+ [inside] + phosphatidylethanolamine dioctadecanoyl [outside] (rxn09078)
- 2 H+ + phosphatidylserine dioctadecanoyl <=> CO2 + phosphatidylethanolamine dioctadecanoyl (rxn09202, EC 4.1.1.65)
Consumed in:
- H2O + phosphatidylethanolamine dioctadecanoyl <=> H+ + ocdca + 2-Acyl-sn-glycero-3-phosphoethanolamine (n-C18:0) (rxn09135, EC 3.1.1.32)
- H2O + phosphatidylethanolamine dioctadecanoyl <=> 3 H+ + ocdca + L-2-Lysophosphatidylethanolamine (rxn09156, EC 3.1.1.4)
- 0.01816 phosphatidylethanolamine ditetradecanoyl + 0.07327 phosphatidylethanolamine dihexadecanoyl + 0.02483 phosphatidylethanolamine dioctadecanoyl + 0.005699 Phosphatidylglycerol ditetradecanoyl + 0.02308 Phosphatidylglycerol dihexadecanoyl + 0.007846 Phosphatidylglycerol dioctadecanoyl + 0.05369 Diisoheptadecanoylphosphatidylethanolamine + 0.1262 Dianteisoheptadecanoylphosphatidylethanolamine + 0.008684 Diisotetradecanoylphosphatidylethanolamine + 0.1459 Diisopentadecanoylphosphatidylethanolamine + 0.2473 Dianteisopentadecanoylphosphatidylethanolamine + 0.0341 Diisohexadecanoylphosphatidylethanolamine + 0.008709 Triglucosyl-1,2 dipalmitoylglycerol + 0.002095 Triglucosyl-1,2 dimyristoylglycerol + 0.003029 Triglucosyl-1,2 distearoylglycerol + 0.006468 Triglucosyl-1,2 diisoheptadecanoylglycerol + 0.0152 Triglucosyl-1,2 dianteisoheptadecanoylglycerol + 0.001002 Triglucosyl-1,2 diisotetradecanoylglycerol + 0.0171 Triglucosyl-1,2 diisopentadecanoylglycerol + 0.02897 Triglucosyl-1,2 dianteisopentadecanoylglycerol + 0.004053 Triglucosyl-1,2 diisohexadecanoylglycerol + 0.01694 Diisoheptadecanoylphosphatidylglycerol + 0.03982 Dianteisoheptadecanoylphosphatidylglycerol + 0.002726 Diisotetradecanoylphosphatidylglycerol + 0.04589 Diisopentadecanoylphosphatidylglycerol + 0.07776 Dianteisopentadecanoylphosphatidylglycerol + 0.01074 Diisohexadecanoylphosphatidylglycerol + 0.01447 Diglucosyl-1,2 dipalmitoylglycerol + 0.003517 Diglucosyl-1,2 dimyristoylglycerol + 0.004989 Diglucosyl-1,2 distearoylglycerol + 0.0107 Diglucosyl-1,2 diisoheptadecanoylglycerol + 0.02515 Diglucosyl-1,2 dianteisoheptadecanoylglycerol + 0.001682 Diglucosyl-1,2 diisotetradecanoylglycerol + 0.02855 Diglucosyl-1,2 diisopentadecanoylglycerol + 0.04838 Diglucosyl-1,2 dianteisopentadecanoylglycerol + 0.006735 Diglucosyl-1,2 diisohexadecanoylglycerol + 0.01119 Monoglucosyl-1,2 dipalmitoylglycerol + 0.00276 Monoglucosyl-1,2 dimyristoylglycerol + 0.003807 Monoglucosyl-1,2 distearoylglycerol + 0.008216 Monoglucosyl-1,2 diisoheptadecanoylglycerol + 0.01931 Monoglucosyl-1,2 dianteisoheptadecanoylglycerol + 0.00132 Monoglucosyl-1,2 diisotetradecanoylglycerol + 0.02224 Monoglucosyl-1,2 diisopentadecanoylglycerol + 0.03768 Monoglucosyl-1,2 dianteisopentadecanoylglycerol + 0.005208 Monoglucosyl-1,2 diisohexadecanoylglycerol + 0.002845 Palmitoyllysylphophatidylglycerol + 0.0006934 Myristoyllysylphophatidylglycerol + 0.0009777 Stearoyllysylphophatidylglycerol + 0.0021 Isoheptadecanoyllysylphophatidylglycerol + 0.004935 Anteisoheptadecanoyllysylphophatidylglycerol + 0.0003316 Isotetradecanoyllysylphophatidylglycerol + 0.005621 Isopentadecanoyllysylphophatidylglycerol + 0.009523 Anteisopentadecanoyllysylphophatidylglycerol + 0.001324 Isohexadecanoyllysylphophatidylglycerol + 0.0005977 Palmitoylcardiolipin (B. subtilis) + 0.0001484 Myristoylcardiolipin (B. subtilis) + 0.0002022 Stearoylcardiolipin (B. subtilis) + 0.0004375 Isoheptadecanoylcardiolipin (B. subtilis) + 0.001028 Anteisoheptadecanoylcardiolipin (B. subtilis) + 0.001192 Isopentadecanoylcardiolipin (B. subtilis) + 0.002019 Anteisopentadecanoylcardiolipin (B. subtilis) + 0.0002781 Isohexadecanoylcardiolipin (B. subtilis) <=> Lipid composition of B. subtilis (rxn10201)
- 6.06e-05 phosphatidylethanolamine ditetradecanoyl + 5.57e-05 phosphatidylethanolamine dihexadecanoyl + 5.15e-05 phosphatidylethanolamine dioctadecanoyl + 5.78e-05 Phosphatidylglycerol ditetradecanoyl + 5.33e-05 Phosphatidylglycerol dihexadecanoyl + 4.95e-05 Phosphatidylglycerol dioctadecanoyl + 5.35e-05 Diisoheptadecanoylphosphatidylethanolamine + 5.35e-05 Dianteisoheptadecanoylphosphatidylethanolamine + 6.06e-05 Diisotetradecanoylphosphatidylethanolamine + 5.8e-05 Diisopentadecanoylphosphatidylethanolamine + 5.8e-05 Dianteisopentadecanoylphosphatidylethanolamine + 5.57e-05 Diisohexadecanoylphosphatidylethanolamine + 5.14e-05 Diisoheptadecanoylphosphatidylglycerol + 5.14e-05 Dianteisoheptadecanoylphosphatidylglycerol + 5.78e-05 Diisotetradecanoylphosphatidylglycerol + 5.55e-05 Diisopentadecanoylphosphatidylglycerol + 5.55e-05 Dianteisopentadecanoylphosphatidylglycerol + 5.33e-05 Diisohexadecanoylphosphatidylglycerol + 2.85e-05 Palmitoylcardiolipin (B. subtilis) + 3.11e-05 Myristoylcardiolipin (B. subtilis) + 2.63e-05 Stearoylcardiolipin (B. subtilis) + 2.74e-05 Isoheptadecanoylcardiolipin (B. subtilis) + 2.74e-05 Anteisoheptadecanoylcardiolipin (B. subtilis) + 2.97e-05 Isopentadecanoylcardiolipin (B. subtilis) + 2.97e-05 Anteisopentadecanoylcardiolipin (B. subtilis) + 2.85e-05 Isohexadecanoylcardiolipin (B. subtilis) <=> Generic lipid content (rxn11921)
- 0.0005249 phosphatidylethanolamine ditetradecanoyl + 0.0004824 phosphatidylethanolamine dihexadecanoyl + 0.0004462 phosphatidylethanolamine dioctadecanoyl <=> Unbranched phosphatidylethanolamine (rxn12465)